Organism: Homo sapiens
Category: Drug Action

Compounds and other labels in the diagram
Pimozide

Pathway: Pimozide Drug Metabolism Action Pathway (PW145190)